944 (SBML model, repository marinaEM/Hipathia_IFN1_Renin-Angiotensin_analysis)

Organism: Homo sapiens


Species
- cGAMP:STING:LC3_complex: symbol csa13; levels 0-1; CHEBI:75947; hgnc STING1; UniProt Q86WV6 STING1; GeneID 340061
- STING:TBK1_complex_Golgi_space_apparatus: symbol csa20; levels 0-1; hgnc TBK1; Ensembl ENSG00000183735; UniProt Q9UHD2 TBK1; EC 2.7.11.1; refseq NM_013254; hgnc 11584; GeneID 29110
- MRE11:RAD50:DNA_complex_endoplasmic_space_reticulum: symbol csa24; levels 0-1; CHEBI:75909; EC 3.6.-.-; GeneID 10111; refseq NM_005732; UniProt Q92878 RAD50; hgnc RAD50; Ensembl ENSG00000113522; hgnc 9816
- cGAS:dsDNA_complex: symbol csa1; levels 0-1; CHEBI:75909; Ensembl ENSG00000164430; hgnc 21367; GeneID 115004; UniProt Q8N884 CGAS; hgnc CGAS; refseq NM_138441; EC 2.7.7.86
- IFNB1_space_expression_space_complex_complex: symbol csa8; levels 0-1; hgnc 6118; UniProt Q14653 IRF3; Ensembl ENSG00000126456; refseq NM_001571; hgnc IRF3; GeneID 3661
- STING:TBK1_complex_endolysosome: symbol csa5; levels 0-1; hgnc TBK1; Ensembl ENSG00000183735; UniProt Q9UHD2 TBK1; EC 2.7.11.1; refseq NM_013254; hgnc 11584; GeneID 29110
- ribonucleoside-diphosphate_space_reductase_complex: symbol csa25; levels 0-1; fixed; GO:0005971; refseq NM_001034; GeneID 6241; hgnc 10452; EC 1.17.4.1; hgnc RRM2; Ensembl ENSG00000171848; UniProt P31350 RRM2
- cGAMP:STING_complex_endoplasmic_space_reticulum: symbol csa3; levels 0-1; GO:1990231; hgnc STING1; UniProt Q86WV6 STING1; GeneID 340061; CHEBI:75947
- cGAMP-STING_complex_COPII-coated_space_vesicle: symbol csa11; levels 0-1; hgnc STING1; UniProt Q86WV6 STING1; GeneID 340061; CHEBI:75947
- MRE11:RAD50:DNA_complex_pulmonary_space_endothelial_space_cell: symbol csa10; levels 0-1; CHEBI:75909; EC 3.6.-.-; GeneID 10111; refseq NM_005732; UniProt Q92878 RAD50; hgnc RAD50; Ensembl ENSG00000113522; hgnc 9816
- cGAMP:STING_complex_Golgi_space_apparatus: symbol csa4; levels 0-1; GO:1990231; CHEBI:75947; hgnc STING1; UniProt Q86WV6 STING1; GeneID 340061
- NF-kB_complex: symbol csa19; levels 0-1; fixed; GO:0071159; hgnc 9955; Ensembl ENSG00000173039; GeneID 5970; refseq NM_021975; hgnc RELA; UniProt Q04206 RELA; GeneID 4790
- MRE11:dsDNA_complex: symbol csa23; levels 0-1; GO:0003690; CHEBI:75909; hgnc MRE11; EC 3.1.-.-; GeneID 4361; UniProt P49959 MRE11; Ensembl ENSG00000020922; refseq NM_005591
- cGAMP-STING_complex_endoplasmic_space_reticulum-Golgi_space_intermediate_space_compartment: symbol csa16; levels 0-1; CHEBI:75947; hgnc STING1; UniProt Q86WV6 STING1; GeneID 340061
- dUMP_simple_molecule: symbol sa52; levels 0-1; CHEBI:17622
- DNA_space_damage_phenotype: symbol sa163; levels 0-1
- DNA_space_biosynthesis_phenotype: symbol sa141; levels 0-1; fixed; GO:0071897
- DCTD: symbol sa57; levels 0-1; fixed; refseq NM_001012732; UniProt P32321 DCTD; GeneID 1635; hgnc 2710; Ensembl ENSG00000129187; hgnc DCTD; EC 3.5.4.12
- dihydroorotate_space_dehydrogenase_space_holoenzyme_simple_molecule: symbol sa22; levels 0-1; fixed; GeneID 1723; hgnc DHODH; hgnc 2867
- STING_endoplasmic_space_reticulum: symbol sa98; levels 0-1; fixed; hgnc STING1; UniProt Q86WV6 STING1; GeneID 340061; hgnc 27962; refseq NM_198282; Ensembl ENSG00000184584
- Interferon_space_1_space_pathway_phenotype: symbol sa176; levels 0-1
- UMP_simple_molecule: symbol sa27; levels 0-1; CHEBI:57865
- WIPI2: symbol sa93; levels 0-1; fixed; refseq NM_015610; hgnc 32225; hgnc WIPI2; Ensembl ENSG00000157954; GeneID 26100; UniProt Q9Y4P8 WIPI2
- DUT: symbol sa54; levels 0-1; fixed; refseq NM_001025248; GeneID 1854; hgnc 3078; UniProt P33316 DUT; Ensembl ENSG00000128951; hgnc DUT; EC 3.6.1.23
- DNA_gene: symbol sa142; levels 0-1
- Teriflunomide_drug: symbol sa76; levels 0-1; fixed
- CTP_simple_molecule: symbol sa41; levels 0-1; CHEBI:17677
- ATP_simple_molecule: symbol sa81; levels 0-1; fixed; CHEBI:15422
- IRF3_phosphorylated: symbol sa85; levels 0-1; hgnc 6118; UniProt Q14653 IRF3; Ensembl ENSG00000126456; refseq NM_001571; hgnc IRF3; GeneID 3661
- ADP_simple_molecule: symbol sa13; levels 0-1; CHEBI:16761
- UDP_simple_molecule: symbol sa35; levels 0-1; CHEBI:17659
- dTYMK: symbol sa61; levels 0-1; fixed; GeneID 1841; refseq NM_012145; hgnc DTYMK; Ensembl ENSG00000168393; UniProt P23919 DTYMK; hgnc 3061; EC 2.7.4.9
- L-Gln_simple_molecule: symbol sa1; levels 0-1; fixed; CHEBI:18050
- HCoVs_space_Type_space_I_space_Ifn_space_signalling(WP4868)_phenotype: symbol sa175; levels 0-1
- DCTPP1: symbol sa56; levels 0-1; fixed; hgnc DCTPP1; hgnc 28777; UniProt Q9H773 DCTPP1; Ensembl ENSG00000179958; EC 3.6.1.12; refseq NM_024096; GeneID 79077
- SAR1A: symbol sa92; levels 0-1; fixed; UniProt Q9NR31 SAR1A; Ensembl ENSG00000079332; hgnc 10534; hgnc SAR1A; refseq NM_001142648; GeneID 56681
- CO2_simple_molecule: symbol sa26; levels 0-1; CHEBI:16526
- IFNB1_rna: symbol sa89; levels 0-1; Ensembl ENSG00000171855; hgnc IFNB1; hgnc 5434; UniProt P01574 IFNB1; refseq NM_002176; GeneID 3456
- UCK2: symbol sa33; levels 0-1; fixed; GeneID 7371; hgnc UCK1; UniProt Q9HA47 UCK1; refseq NM_012474; hgnc 12562; UniProt Q9BZX2 UCK2; GeneID 83549; hgnc UCK2
- uridine_simple_molecule: symbol sa30; levels 0-1; CHEBI:16704
- RAD50: symbol sa97; levels 0-1; fixed; EC 3.6.-.-; GeneID 10111; refseq NM_005732; UniProt Q92878 RAD50; hgnc RAD50; Ensembl ENSG00000113522; hgnc 9816
- CoQ_simple_molecule: symbol sa21; levels 0-1; fixed; CHEBI:16389
- TBK1: symbol sa80; levels 0-1; fixed; hgnc TBK1; Ensembl ENSG00000183735; UniProt Q9UHD2 TBK1; EC 2.7.11.1; refseq NM_013254; hgnc 11584; GeneID 29110
- PRPP_simple_molecule: symbol sa29; levels 0-1; fixed; CHEBI:17111
- dsDNA_simple_molecule: symbol sa77; levels 0-1; CHEBI:75909
- CDA: symbol sa32; levels 0-1; fixed; UniProt P32320 CDA; GeneID 978; refseq NM_001785; Ensembl ENSG00000158825; EC 3.5.4.5; hgnc CDA; hgnc 1712
- GTP_simple_molecule: symbol sa82; levels 0-1; fixed; CHEBI:15996
- CAP_simple_molecule: symbol sa2; levels 0-1; CHEBI:17672
- QH2_simple_molecule: symbol sa20; levels 0-1; CHEBI:17976
- dUDP_simple_molecule: symbol sa45; levels 0-1; CHEBI:28850
- (S)-dihydroorotate_simple_molecule: symbol sa4; levels 0-1; CHEBI:30864
- H2O_simple_molecule: symbol sa18; levels 0-1; CHEBI:15377
- cGAMP_simple_molecule: symbol sa83; levels 0-1; CHEBI:75947
- NME1: symbol sa42; levels 0-1; fixed; Ensembl ENSG00000239672; UniProt P15531 NME1; EC 2.7.4.6; hgnc 7849; hgnc NME1; refseq NM_000269; GeneID 4830
- HCoVs_space_IFN_space_induction_space_WP4880_phenotype: symbol sa178; levels 0-1
- IFNB1_human_space_host: symbol sa87; levels 0-1; Ensembl ENSG00000171855; hgnc IFNB1; hgnc 5434; UniProt P01574 IFNB1; refseq NM_002176; GeneID 3456
- orotidine_space_5'-monophosphate_simple_molecule: symbol sa23; levels 0-1; CHEBI:15842
- UTP_simple_molecule: symbol sa40; levels 0-1; CHEBI:15713
- Pi_simple_molecule: symbol sa14; levels 0-1; CHEBI:18367
- dTDP_simple_molecule: symbol sa60; levels 0-1; CHEBI:18075
- virus_space_replication_phenotype: symbol sa143; levels 0-1; fixed; GO:0019079
- UMPS: symbol sa25; levels 0-1; fixed; GeneID 7372; EC 2.4.2.10; refseq NM_000373; hgnc UMPS; hgnc 12563; Ensembl ENSG00000114491; UniProt P11172 UMPS; EC 4.1.1.23
- HCO3-simple_molecule: symbol sa7; levels 0-1; fixed; CHEBI:17544
- dCMP_simple_molecule: symbol sa53; levels 0-1; CHEBI:15918
- dTTP_simple_molecule: symbol sa62; levels 0-1; CHEBI:18077
- dCDP_simple_molecule: symbol sa46; levels 0-1; CHEBI:28846
- CMPK: symbol sa39; levels 0-1; fixed; hgnc CMPK1; hgnc 18170; Ensembl ENSG00000162368; EC 2.7.4.14; EC 2.7.4.6; GeneID 51727; UniProt P30085 CMPK1; refseq NM_016308
- PPi_simple_molecule: symbol sa28; levels 0-1; CHEBI:18361
- RNA_space_biosynthesis_phenotype: symbol sa140; levels 0-1; GO:0032774
- P1788_simple_molecule: symbol sa64; levels 0-1; fixed
- orotate_simple_molecule: symbol sa6; levels 0-1; CHEBI:30839
- CTPS1: symbol sa43; levels 0-1; fixed; GeneID 1503; EC 6.3.4.2; refseq NM_001905; UniProt P17812 CTPS1; hgnc CTPS1; Ensembl ENSG00000171793; hgnc 2519
- HCoVs_space_autophagy_space_(WP4863)_phenotype: symbol sa177; levels 0-1
- L-Asp_simple_molecule: symbol sa16; levels 0-1; fixed; CHEBI:29991
- RTC_space_and_space_transcription_space_pw_phenotype: symbol sa162; levels 0-1
- IFNA1_human_space_host: symbol sa86; levels 0-1; hgnc IFNA1; GeneID 3439; refseq NM_024013; UniProt P01562 IFNA1; hgnc 5417; Ensembl ENSG00000197919
- N-carbamoyl-L-aspartate_simple_molecule: symbol sa3; levels 0-1; CHEBI:32814
- H+simple_molecule: symbol sa17; levels 0-1; fixed; CHEBI:15378
- dCTP_simple_molecule: symbol sa48; levels 0-1; CHEBI:16311
- IFNA1_pulmonary_space_endothelial_space_cell: symbol sa90; levels 0-1; hgnc IFNA1; GeneID 3439; refseq NM_024013; UniProt P01562 IFNA1; hgnc 5417; Ensembl ENSG00000197919
- dUTP_simple_molecule: symbol sa47; levels 0-1; CHEBI:17625
- MRE11: symbol sa96; levels 0-1; fixed; hgnc MRE11; EC 3.1.-.-; GeneID 4361; UniProt P49959 MRE11; Ensembl ENSG00000020922; refseq NM_005591; hgnc 7230
- CMP_simple_molecule: symbol sa34; levels 0-1; CHEBI:17361
- dTMP_simple_molecule: symbol sa58; levels 0-1; CHEBI:17013
- cGAS: symbol sa78; levels 0-1; fixed; Ensembl ENSG00000164430; hgnc 21367; GeneID 115004; UniProt Q8N884 CGAS; hgnc CGAS; refseq NM_138441; EC 2.7.7.86
- IFNA1_rna: symbol sa88; levels 0-1; hgnc IFNA1; GeneID 3439; refseq NM_024013; UniProt P01562 IFNA1; hgnc 5417; Ensembl ENSG00000197919
- CAD: symbol sa19; levels 0-1; fixed; refseq NM_001306079; EC 3.5.2.3; hgnc 1424; hgnc CAD; UniProt P27708 CAD; GeneID 790; Ensembl ENSG00000084774; EC 6.3.5.5
- TYMS: symbol sa59; levels 0-1; fixed; UniProt P04818 TYMS; GeneID 7298; hgnc TYMS; refseq NM_001071; hgnc 12441; Ensembl ENSG00000176890; EC 2.1.1.45
- cytidine_simple_molecule: symbol sa31; levels 0-1; fixed; CHEBI:17562
- LC3: symbol sa94; levels 0-1; fixed
- STING_Golgi_space_apparatus: symbol sa100; levels 0-1; hgnc STING1; UniProt Q86WV6 STING1; GeneID 340061
- L-Glu_simple_molecule: symbol sa10; levels 0-1; CHEBI:16015
- IFNB1_pulmonary_space_endothelial_space_cell: symbol sa91; levels 0-1; Ensembl ENSG00000171855; hgnc IFNB1; hgnc 5434; UniProt P01574 IFNB1; refseq NM_002176; GeneID 3456
- CDP_simple_molecule: symbol sa36; levels 0-1; CHEBI:17239

Logical rules
- cGAMP:STING:LC3_complex: level 1 if csa16 = 1 and sa94 = 1 and sa93 = 1; otherwise 0
   inputs: cGAMP-STING_complex_endoplasmic_space_reticulum-Golgi_space_intermediate_space_compartment (activates), LC3 (activates), WIPI2 (activates)
   PMID 30842662
- STING:TBK1_complex_Golgi_space_apparatus: level 1 if sa80 = 1 and sa100 = 1 or sa80 = 1 and csa4 = 1; otherwise 0
   inputs: TBK1 (activates), STING_Golgi_space_apparatus (activates), cGAMP:STING_complex_Golgi_space_apparatus (activates)
   PMID 25636800
- MRE11:RAD50:DNA_complex_endoplasmic_space_reticulum: level 1 if csa10 = 1; otherwise 0
   inputs: MRE11:RAD50:DNA_complex_pulmonary_space_endothelial_space_cell (activates)
   PMID 23388631
- cGAS:dsDNA_complex: level 1 if sa77 = 1 and sa78 = 1; otherwise 0
   inputs: dsDNA_simple_molecule (activates), cGAS (activates)
- IFNB1_space_expression_space_complex_complex: level 1 if csa19 = 1 and sa85 = 1; otherwise 0
   inputs: NF-kB_complex (activates), IRF3_phosphorylated (activates)
- STING:TBK1_complex_endolysosome: level 1 if csa20 = 1; otherwise 0
   inputs: STING:TBK1_complex_Golgi_space_apparatus (activates)
   PMID 30842662, PMID 29241549
- cGAMP:STING_complex_endoplasmic_space_reticulum: level 1 if sa83 = 1 and sa98 = 1; otherwise 0
   inputs: cGAMP_simple_molecule (activates), STING_endoplasmic_space_reticulum (activates)
- cGAMP-STING_complex_COPII-coated_space_vesicle: level 1 if csa3 = 1 and sa92 = 1; otherwise 0
   inputs: cGAMP:STING_complex_endoplasmic_space_reticulum (activates), SAR1A (activates)
- MRE11:RAD50:DNA_complex_pulmonary_space_endothelial_space_cell: level 1 if sa97 = 1 and csa23 = 1; otherwise 0
   inputs: RAD50 (activates), MRE11:dsDNA_complex (activates)
- cGAMP:STING_complex_Golgi_space_apparatus: level 1 if csa3 = 1; otherwise 0
   inputs: cGAMP:STING_complex_endoplasmic_space_reticulum (activates)
   PMID 27324217
- MRE11:dsDNA_complex: level 1 if sa77 = 1 and sa96 = 1; otherwise 0
   inputs: dsDNA_simple_molecule (activates), MRE11 (activates)
   PMID 23388631
- cGAMP-STING_complex_endoplasmic_space_reticulum-Golgi_space_intermediate_space_compartment: level 1 if csa11 = 1; otherwise 0
   inputs: cGAMP-STING_complex_COPII-coated_space_vesicle (activates)
   PMID 29241549
- dUMP_simple_molecule: level 1 if sa47 = 1 and sa54 = 1 or sa53 = 1 and sa57 = 1; otherwise 0
   inputs: dUTP_simple_molecule (activates), DUT (activates), dCMP_simple_molecule (activates), DCTD (activates)
   PMID 18837522
- DNA_space_damage_phenotype: level 1 if sa76 = 1; otherwise 0
   inputs: Teriflunomide_drug (activates)
   PMID 29221122
- Interferon_space_1_space_pathway_phenotype: level 1 if sa87 = 1 or sa86 = 1; otherwise 0
   inputs: IFNB1_human_space_host (activates), IFNA1_human_space_host (activates)
- UMP_simple_molecule: level 1 if sa30 = 1 and sa33 = 1 or sa23 = 1 and sa25 = 1; otherwise 0
   inputs: uridine_simple_molecule (activates), UCK2 (activates), orotidine_space_5'-monophosphate_simple_molecule (activates), UMPS (activates)
   PMID 15130468
   Reaction (id=reaction_glyph_7__reaction_73577, name=L-glutamine + 2 ATP + HCO3- + H2O => carbamoyl phosphate + L-glutamate + 2 ADP + orthophosphate; R-HSA-8956320_pyrimidine_biosynth-fixed.xml) The synthesis of carbamoyl phosphate from glutamine, bicarbonate, and ATP is catalyzed by the carbamoyl-phosphate synthase (glutamine-hydrolyzing) activity of cytosolic trifunctional CAD (carbamoyl-phosphate synthetase 2, aspartate transcarbamylase, and dihydroorotase) protein (Ito and Uchino 1973; Iwahana et al. 1996). The purified human protein is active in several different oligomerization states, as
- DNA_gene: level 1 if sa77 = 1 and sa62 = 1 and sa141 = 1 and sa143 = 0; otherwise 0
   inputs: dsDNA_simple_molecule (activates), dTTP_simple_molecule (activates), DNA_space_biosynthesis_phenotype (activates), virus_space_replication_phenotype (inhibits)
- CTP_simple_molecule: level 1 if sa36 = 1 and sa42 = 1 or sa40 = 1 and sa43 = 1; otherwise 0
   inputs: CDP_simple_molecule (activates), NME1 (activates), UTP_simple_molecule (activates), CTPS1 (activates)
   PMID 28458037, PMID 5411547
- IRF3_phosphorylated: level 1 if csa5 = 1; otherwise 0
   inputs: STING:TBK1_complex_endolysosome (activates)
   PMID 25636800, PMID 22394562
- ADP_simple_molecule: level 1 if sa1 = 1 and sa7 = 1 and sa18 = 1 and sa81 = 1 and sa19 = 1; otherwise 0
   inputs: L-Gln_simple_molecule (activates), HCO3-simple_molecule (activates), H2O_simple_molecule (activates), ATP_simple_molecule (activates), CAD (activates)
   Reaction (id=reaction_glyph_7__reaction_73577, name=L-glutamine + 2 ATP + HCO3- + H2O => carbamoyl phosphate + L-glutamate + 2 ADP + orthophosphate; R-HSA-8956320_pyrimidine_biosynth-fixed.xml) The synthesis of carbamoyl phosphate from glutamine, bicarbonate, and ATP is catalyzed by the carbamoyl-phosphate synthase (glutamine-hydrolyzing) activity of cytosolic trifunctional CAD (carbamoyl-phosphate synthetase 2, aspartate transcarbamylase, and dihydroorotase) protein (Ito and Uchino 1973; Iwahana et al. 1996). The purified human protein is active in several different oligomerization states, as
- UDP_simple_molecule: level 1 if sa27 = 1 and sa39 = 1; otherwise 0
   inputs: UMP_simple_molecule (activates), CMPK (activates)
   PMID 10462544
- HCoVs_space_Type_space_I_space_Ifn_space_signalling(WP4868)_phenotype: level 1 if sa87 = 1 or sa86 = 1; otherwise 0
   inputs: IFNB1_human_space_host (activates), IFNA1_human_space_host (activates)
- CO2_simple_molecule: level 1 if sa23 = 1 and sa25 = 1; otherwise 0
   inputs: orotidine_space_5'-monophosphate_simple_molecule (activates), UMPS (activates)
   Reaction (id=reaction_glyph_7__reaction_73577, name=L-glutamine + 2 ATP + HCO3- + H2O => carbamoyl phosphate + L-glutamate + 2 ADP + orthophosphate; R-HSA-8956320_pyrimidine_biosynth-fixed.xml) The synthesis of carbamoyl phosphate from glutamine, bicarbonate, and ATP is catalyzed by the carbamoyl-phosphate synthase (glutamine-hydrolyzing) activity of cytosolic trifunctional CAD (carbamoyl-phosphate synthetase 2, aspartate transcarbamylase, and dihydroorotase) protein (Ito and Uchino 1973; Iwahana et al. 1996). The purified human protein is active in several different oligomerization states, as
- IFNB1_rna: level 1 if csa8 = 1; otherwise 0
   inputs: IFNB1_space_expression_space_complex_complex (activates)
   PMID 20610653
- uridine_simple_molecule: level 1 if sa31 = 1 and sa32 = 1; otherwise 0
   inputs: cytidine_simple_molecule (activates), CDA (activates)
   PMID 7923172, PMID 15689149
- dsDNA_simple_molecule: level 1 if sa163 = 1; otherwise 0
   inputs: DNA_space_damage_phenotype (activates)
- CAP_simple_molecule: level 1 if sa1 = 1 and sa7 = 1 and sa18 = 1 and sa81 = 1 and sa19 = 1; otherwise 0
   inputs: L-Gln_simple_molecule (activates), HCO3-simple_molecule (activates), H2O_simple_molecule (activates), ATP_simple_molecule (activates), CAD (activates)
   Reaction (id=reaction_glyph_7__reaction_73577, name=L-glutamine + 2 ATP + HCO3- + H2O => carbamoyl phosphate + L-glutamate + 2 ADP + orthophosphate; R-HSA-8956320_pyrimidine_biosynth-fixed.xml) The synthesis of carbamoyl phosphate from glutamine, bicarbonate, and ATP is catalyzed by the carbamoyl-phosphate synthase (glutamine-hydrolyzing) activity of cytosolic trifunctional CAD (carbamoyl-phosphate synthetase 2, aspartate transcarbamylase, and dihydroorotase) protein (Ito and Uchino 1973; Iwahana et al. 1996). The purified human protein is active in several different oligomerization states, as
- QH2_simple_molecule: level 1 if sa4 = 1 and sa21 = 1 and sa22 = 1 and sa64 = 0 and sa76 = 0; otherwise 0
   inputs: (S)-dihydroorotate_simple_molecule (activates), CoQ_simple_molecule (activates), dihydroorotate_space_dehydrogenase_space_holoenzyme_simple_molecule (activates), P1788_simple_molecule (inhibits), Teriflunomide_drug (inhibits)
   Reaction (id=reaction_glyph_7__reaction_73577, name=L-glutamine + 2 ATP + HCO3- + H2O => carbamoyl phosphate + L-glutamate + 2 ADP + orthophosphate; R-HSA-8956320_pyrimidine_biosynth-fixed.xml) The synthesis of carbamoyl phosphate from glutamine, bicarbonate, and ATP is catalyzed by the carbamoyl-phosphate synthase (glutamine-hydrolyzing) activity of cytosolic trifunctional CAD (carbamoyl-phosphate synthetase 2, aspartate transcarbamylase, and dihydroorotase) protein (Ito and Uchino 1973; Iwahana et al. 1996). The purified human protein is active in several different oligomerization states, as
- dUDP_simple_molecule: level 1 if sa35 = 1 and csa25 = 1; otherwise 0
   inputs: UDP_simple_molecule (activates), ribonucleoside-diphosphate_space_reductase_complex (activates)
   PMID 24809024
- (S)-dihydroorotate_simple_molecule: level 1 if sa3 = 1 and sa17 = 1 and sa19 = 1; otherwise 0
   inputs: N-carbamoyl-L-aspartate_simple_molecule (activates), H+simple_molecule (activates), CAD (activates)
   Reaction (id=reaction_glyph_7__reaction_73577, name=L-glutamine + 2 ATP + HCO3- + H2O => carbamoyl phosphate + L-glutamate + 2 ADP + orthophosphate; R-HSA-8956320_pyrimidine_biosynth-fixed.xml) The synthesis of carbamoyl phosphate from glutamine, bicarbonate, and ATP is catalyzed by the carbamoyl-phosphate synthase (glutamine-hydrolyzing) activity of cytosolic trifunctional CAD (carbamoyl-phosphate synthetase 2, aspartate transcarbamylase, and dihydroorotase) protein (Ito and Uchino 1973; Iwahana et al. 1996). The purified human protein is active in several different oligomerization states, as
- H2O_simple_molecule: level 1 if sa3 = 1 and sa17 = 1 and sa19 = 1; otherwise 0
   inputs: N-carbamoyl-L-aspartate_simple_molecule (activates), H+simple_molecule (activates), CAD (activates)
   Reaction (id=reaction_glyph_7__reaction_73577, name=L-glutamine + 2 ATP + HCO3- + H2O => carbamoyl phosphate + L-glutamate + 2 ADP + orthophosphate; R-HSA-8956320_pyrimidine_biosynth-fixed.xml) The synthesis of carbamoyl phosphate from glutamine, bicarbonate, and ATP is catalyzed by the carbamoyl-phosphate synthase (glutamine-hydrolyzing) activity of cytosolic trifunctional CAD (carbamoyl-phosphate synthetase 2, aspartate transcarbamylase, and dihydroorotase) protein (Ito and Uchino 1973; Iwahana et al. 1996). The purified human protein is active in several different oligomerization states, as
- cGAMP_simple_molecule: level 1 if sa81 = 1 and sa82 = 1 and csa1 = 1; otherwise 0
   inputs: ATP_simple_molecule (activates), GTP_simple_molecule (activates), cGAS:dsDNA_complex (activates)
   PMID 29622565
- HCoVs_space_IFN_space_induction_space_WP4880_phenotype: level 1 if sa86 = 1 or sa87 = 1; otherwise 0
   inputs: IFNA1_human_space_host (activates), IFNB1_human_space_host (activates)
- IFNB1_human_space_host: level 1 if sa91 = 1; otherwise 0
   inputs: IFNB1_pulmonary_space_endothelial_space_cell (activates)
- orotidine_space_5'-monophosphate_simple_molecule: level 1 if sa6 = 1 and sa29 = 1 and sa25 = 1; otherwise 0
   inputs: orotate_simple_molecule (activates), PRPP_simple_molecule (activates), UMPS (activates)
   Reaction (id=reaction_glyph_7__reaction_73577, name=L-glutamine + 2 ATP + HCO3- + H2O => carbamoyl phosphate + L-glutamate + 2 ADP + orthophosphate; R-HSA-8956320_pyrimidine_biosynth-fixed.xml) The synthesis of carbamoyl phosphate from glutamine, bicarbonate, and ATP is catalyzed by the carbamoyl-phosphate synthase (glutamine-hydrolyzing) activity of cytosolic trifunctional CAD (carbamoyl-phosphate synthetase 2, aspartate transcarbamylase, and dihydroorotase) protein (Ito and Uchino 1973; Iwahana et al. 1996). The purified human protein is active in several different oligomerization states, as
- UTP_simple_molecule: level 1 if sa35 = 1 and sa42 = 1; otherwise 0
   inputs: UDP_simple_molecule (activates), NME1 (activates)
   PMID 28458037
- Pi_simple_molecule: level 1 if sa1 = 1 and sa7 = 1 and sa18 = 1 and sa81 = 1 and sa19 = 1 or sa2 = 1 and sa16 = 1 and sa19 = 1; otherwise 0
   inputs: L-Gln_simple_molecule (activates), HCO3-simple_molecule (activates), H2O_simple_molecule (activates), ATP_simple_molecule (activates), CAD (activates), CAP_simple_molecule (activates), L-Asp_simple_molecule (activates)
   Reaction (id=reaction_glyph_7__reaction_73577, name=L-glutamine + 2 ATP + HCO3- + H2O => carbamoyl phosphate + L-glutamate + 2 ADP + orthophosphate; R-HSA-8956320_pyrimidine_biosynth-fixed.xml) The synthesis of carbamoyl phosphate from glutamine, bicarbonate, and ATP is catalyzed by the carbamoyl-phosphate synthase (glutamine-hydrolyzing) activity of cytosolic trifunctional CAD (carbamoyl-phosphate synthetase 2, aspartate transcarbamylase, and dihydroorotase) protein (Ito and Uchino 1973; Iwahana et al. 1996). The purified human protein is active in several different oligomerization states, as
- dTDP_simple_molecule: level 1 if sa58 = 1 and sa61 = 1; otherwise 0
   inputs: dTMP_simple_molecule (activates), dTYMK (activates)
   PMID 8024690
- dCMP_simple_molecule: level 1 if sa48 = 1 and sa56 = 1; otherwise 0
   inputs: dCTP_simple_molecule (activates), DCTPP1 (activates)
   PMID 13788541
- dTTP_simple_molecule: level 1 if sa60 = 1; otherwise 0
   inputs: dTDP_simple_molecule (activates)
- dCDP_simple_molecule: level 1 if sa36 = 1 and csa25 = 1; otherwise 0
   inputs: CDP_simple_molecule (activates), ribonucleoside-diphosphate_space_reductase_complex (activates)
   PMID 24809024
- PPi_simple_molecule: level 1 if sa6 = 1 and sa29 = 1 and sa25 = 1; otherwise 0
   inputs: orotate_simple_molecule (activates), PRPP_simple_molecule (activates), UMPS (activates)
   Reaction (id=reaction_glyph_7__reaction_73577, name=L-glutamine + 2 ATP + HCO3- + H2O => carbamoyl phosphate + L-glutamate + 2 ADP + orthophosphate; R-HSA-8956320_pyrimidine_biosynth-fixed.xml) The synthesis of carbamoyl phosphate from glutamine, bicarbonate, and ATP is catalyzed by the carbamoyl-phosphate synthase (glutamine-hydrolyzing) activity of cytosolic trifunctional CAD (carbamoyl-phosphate synthetase 2, aspartate transcarbamylase, and dihydroorotase) protein (Ito and Uchino 1973; Iwahana et al. 1996). The purified human protein is active in several different oligomerization states, as
- RNA_space_biosynthesis_phenotype: level 1 if sa162 = 1; otherwise 0
   inputs: RTC_space_and_space_transcription_space_pw_phenotype (activates)
   PMID 32531208
- orotate_simple_molecule: level 1 if sa4 = 1 and sa21 = 1 and sa22 = 1 and sa64 = 0 and sa76 = 0; otherwise 0
   inputs: (S)-dihydroorotate_simple_molecule (activates), CoQ_simple_molecule (activates), dihydroorotate_space_dehydrogenase_space_holoenzyme_simple_molecule (activates), P1788_simple_molecule (inhibits), Teriflunomide_drug (inhibits)
   Reaction (id=reaction_glyph_7__reaction_73577, name=L-glutamine + 2 ATP + HCO3- + H2O => carbamoyl phosphate + L-glutamate + 2 ADP + orthophosphate; R-HSA-8956320_pyrimidine_biosynth-fixed.xml) The synthesis of carbamoyl phosphate from glutamine, bicarbonate, and ATP is catalyzed by the carbamoyl-phosphate synthase (glutamine-hydrolyzing) activity of cytosolic trifunctional CAD (carbamoyl-phosphate synthetase 2, aspartate transcarbamylase, and dihydroorotase) protein (Ito and Uchino 1973; Iwahana et al. 1996). The purified human protein is active in several different oligomerization states, as
- HCoVs_space_autophagy_space_(WP4863)_phenotype: level 1 if csa13 = 1; otherwise 0
   inputs: cGAMP:STING:LC3_complex (activates)
- RTC_space_and_space_transcription_space_pw_phenotype: level 1 if sa41 = 1; otherwise 0
   inputs: CTP_simple_molecule (activates)
   PMID 32531208
- IFNA1_human_space_host: level 1 if sa90 = 1; otherwise 0
   inputs: IFNA1_pulmonary_space_endothelial_space_cell (activates)
- N-carbamoyl-L-aspartate_simple_molecule: level 1 if sa2 = 1 and sa16 = 1 and sa19 = 1; otherwise 0
   inputs: CAP_simple_molecule (activates), L-Asp_simple_molecule (activates), CAD (activates)
   Reaction (id=reaction_glyph_7__reaction_73577, name=L-glutamine + 2 ATP + HCO3- + H2O => carbamoyl phosphate + L-glutamate + 2 ADP + orthophosphate; R-HSA-8956320_pyrimidine_biosynth-fixed.xml) The synthesis of carbamoyl phosphate from glutamine, bicarbonate, and ATP is catalyzed by the carbamoyl-phosphate synthase (glutamine-hydrolyzing) activity of cytosolic trifunctional CAD (carbamoyl-phosphate synthetase 2, aspartate transcarbamylase, and dihydroorotase) protein (Ito and Uchino 1973; Iwahana et al. 1996). The purified human protein is active in several different oligomerization states, as
- dCTP_simple_molecule: level 1 if sa46 = 1 and sa42 = 1; otherwise 0
   inputs: dCDP_simple_molecule (activates), NME1 (activates)
   PMID 17827303
- IFNA1_pulmonary_space_endothelial_space_cell: level 1 if sa88 = 1; otherwise 0
   inputs: IFNA1_rna (activates)
- dUTP_simple_molecule: level 1 if sa45 = 1 and sa42 = 1; otherwise 0
   inputs: dUDP_simple_molecule (activates), NME1 (activates)
   PMID 17827303
- CMP_simple_molecule: level 1 if sa31 = 1 and sa33 = 1; otherwise 0
   inputs: cytidine_simple_molecule (activates), UCK2 (activates)
   PMID 15130468
- dTMP_simple_molecule: level 1 if sa52 = 1 and sa59 = 1; otherwise 0
   inputs: dUMP_simple_molecule (activates), TYMS (activates)
   PMID 3099389
- IFNA1_rna: level 1 if csa8 = 1; otherwise 0
   inputs: IFNB1_space_expression_space_complex_complex (activates)
   PMID 16979567
- STING_Golgi_space_apparatus: level 1 if sa98 = 1 and csa24 = 1; otherwise 0
   inputs: STING_endoplasmic_space_reticulum (activates), MRE11:RAD50:DNA_complex_endoplasmic_space_reticulum (activates)
   PMID 23388631
- L-Glu_simple_molecule: level 1 if sa1 = 1 and sa7 = 1 and sa18 = 1 and sa81 = 1 and sa19 = 1; otherwise 0
   inputs: L-Gln_simple_molecule (activates), HCO3-simple_molecule (activates), H2O_simple_molecule (activates), ATP_simple_molecule (activates), CAD (activates)
   Reaction (id=reaction_glyph_7__reaction_73577, name=L-glutamine + 2 ATP + HCO3- + H2O => carbamoyl phosphate + L-glutamate + 2 ADP + orthophosphate; R-HSA-8956320_pyrimidine_biosynth-fixed.xml) The synthesis of carbamoyl phosphate from glutamine, bicarbonate, and ATP is catalyzed by the carbamoyl-phosphate synthase (glutamine-hydrolyzing) activity of cytosolic trifunctional CAD (carbamoyl-phosphate synthetase 2, aspartate transcarbamylase, and dihydroorotase) protein (Ito and Uchino 1973; Iwahana et al. 1996). The purified human protein is active in several different oligomerization states, as
- IFNB1_pulmonary_space_endothelial_space_cell: level 1 if sa89 = 1; otherwise 0
   inputs: IFNB1_rna (activates)
- CDP_simple_molecule: level 1 if sa34 = 1 and sa39 = 1; otherwise 0
   inputs: CMP_simple_molecule (activates), CMPK (activates)
   PMID 10462544